Organism: Mus musculus

Ligands in cell-cell communication lists:
1. IL37: listed by Ding 2016
2. Il18 (Interleukin-18): listed by Ding 2016

Receptor: Casp1
Protein name: Caspase-1